# 3-dehydroquinate synthase (DHQS, UniProt Q8VYV7)

Organism: Arabidopsis thaliana
Cofactors: NAD, Cobalt
EC: 4.2.3.4

## Function
3-dehydroquinate synthase is an enzyme in the chloroplast that catalyzes the second chemical reaction in the shikimate pathway whereby a phosphate is eliminated from 3-deoxy-D-arabino-heptulosonate 7-phosphate resulting in 3-dehydroquinate. It requires NAD+ and a divalent cation (e.g. cobalt) as cofactors (Wikipedia).

## Reactions catalysed
DAHP => 3-Dehydroquinate + Phosphate